Caption: This figure illustrates the ways in which activity from the mTOR signaling pathway contributes to epidermis (a), gut (b) and liver regeneration (c): (a) mTORC1 activity is necessary for wound closure and can be enhanced by insulin/insulin-like growth factor signaling (IIS). S6K1/2 is a TOR target which helps wound closure. mTOR inhibitory signals like rapamycin or an overexpressed PRAS40 delay wound closure and promote autophagy. (b) For gut regeneration, mTORC1 activity is required for initial cell proliferation but chronic activation leads to intestinal stem cell exhaustion. (c) For liver regeneration, mTORC1 activity leads to cell cycle reentry and functional recovery. eIF4E (Eukaryotic Initiation Factor 4E) dependent translation is activated with mTORC1 activity and leads to Cyclin D expression. Cyclin D amplifies cell proliferation and leads to functional liver recovery.
Paper: mTOR Signaling at the Crossroad between Metazoan Regeneration and Human Diseases. Yasmine Lund-Ricard, et al. Int J Mol Sci. 2020 Apr;21(8):2718. PMC7216262, F4
Pathway figure: mTOR Signaling at the Crossroad between Metazoan Regeneration and Human Diseases
